Regulator: TERF2IP (TERF2 interacting protein)
Species: Homo sapiens
Database: CollecTRI2
Regulator class: candidate transcription cofactor
Content: signed links from curated resources and from text mining of abstracts (ExTRI2); counts in brackets are statements of an increase or a decrease

Activated targets (17):
- CCL2 (C-C motif chemokine ligand 2): ExTRI2; PMID 27551443
- IL6 (interleukin 6): ExTRI2; PMID 27551443
- SERPINF1 (serpin family F member 1): ExTRI2; PMID 25574050
- APBB1IP (amyloid beta precursor protein binding family B member 1 interacting protein): ExTRI2; PMID 34601137, 23420480, 28831022
- MAPK1 (mitogen-activated protein kinase 1): ExTRI2; PMID 31296845
- GPT (glutamic--pyruvic transaminase): ExTRI2; PMID 28378341
- JAG1 (jagged canonical Notch ligand 1): ExTRI2; PMID 34187905
- TERF1 (telomeric repeat binding factor 1): ExTRI2; PMID 12007281
- NLRP3 (NLR family pyrin domain containing 3): ExTRI2; PMID 28378341
- TNF (tumor necrosis factor): ExTRI2; PMID 27551443
- TXN (thioredoxin): ExTRI2; PMID 29277598
- IL1A (interleukin 1 alpha): ExTRI2; PMID 25574050
- GLRX (glutaredoxin): ExTRI2; PMID 29277598
- VEGFA (vascular endothelial growth factor A): ExTRI2; PMID 25574050
- TERF2 (telomeric repeat binding factor 2): ExTRI2; PMID 25821946
- AKT1 (AKT serine/threonine kinase 1): ExTRI2; PMID 16170364
- SLC17A5 (solute carrier family 17 member 5): ExTRI2; PMID 28378341

Repressed targets (6):
- NR4A1 (nuclear receptor subfamily 4 group A member 1): ExTRI2 (0 up, 2 down); PMID 1881914
- CLEC10A (C-type lectin domain containing 10A): ExTRI2; PMID 1881914
- ATM (ATM serine/threonine kinase): ExTRI2; PMID 25821946
- MKRN1 (makorin ring finger protein 1): ExTRI2 (0 up, 2 down); PMID 31476350
- PARP1 (poly(ADP-ribose) polymerase 1): ExTRI2; PMID 26941064
- SLX4 (SLX4 structure-specific endonuclease subunit): ExTRI2; PMID 26941064

Targets with no sign in the literature, given a positive sign by the database's default rules (7):
- MTOR (mechanistic target of rapamycin kinase): ExTRI2; PMID 31476350
- SOD2 (superoxide dismutase 2): ExTRI2; PMID 30464607
- UCP2 (uncoupling protein 2): ExTRI2; PMID 30464607
- RICTOR (RPTOR independent companion of MTOR complex 2): ExTRI2; PMID 31476350
- VAV2 (vav guanine nucleotide exchange factor 2): ExTRI2; PMID 16170364
- PPARGC1A (PPARG coactivator 1 alpha): ExTRI2; PMID 30464607
- CDH1 (cadherin 1): ExTRI2; PMID 15857834
